Reaction catalysed:
- Release of a C-terminal residue other than proline, by preferential cleavage of a prolyl bond

This is EC 3.4.17.16, membrane Pro-Xaa carboxypeptidase.
Other names: carboxypeptidase P; membrane Pro-X carboxypeptidase; microsomal carboxypeptidase
Class: Hydrolases (EC 3.-.-.-) > Acting on peptide bonds (peptidases) (EC 3.4.-.-) > Metallocarboxypeptidases (EC 3.4.17.-)
Comments:
- One of the renal brush border exopeptidases.
